# DCAF5
Organism: Homo sapiens
Identifier: Q96JK2
Protein name: DDB1- and CUL4-associated factor 5

Regulation collected from pathway and interaction resources:
AR (Androgen receptor) regulates transcription of DCAF5 [HTRIdb; PMID 20610535]
Binding partners, no direction known: DDB1 [DIP, HINT, Lit-BM-17; PMID 19966799, 16949367, 35271311, 38538798, 16964240]

Intercellular roles and location: intracellular